MRPS35: pathway-derived functional interactions
Reactome functional interaction network. Organism: Homo sapiens.

- MRPS35 acts on [catalysis, same complex, shared input] GADD45GIP1, MRPL1, MRPL10, MRPL11, MRPL12, MRPL13, MRPL14, MRPL15, MRPL16, MRPL17, MRPL18, MRPL19, MRPL2, MRPL20, MRPL21, MRPL22, MRPL23, MRPL24, MRPL27, MRPL28, MRPL3, MRPL30, MRPL32, MRPL33, MRPL34, MRPL35, MRPL36, MRPL37, MRPL38, MRPL39, MRPL4, MRPL40, MRPL41, MRPL42, MRPL43, MRPL44, MRPL45, MRPL46, MRPL47, MRPL48, MRPL49, MRPL50, MRPL51, MRPL52, MRPL53, MRPL54, MRPL55, MRPL57, MRPL58, MRPL9, OXA1L.
- MRPS35 is functionally linked, without direction, to [same complex, shared input] GFM1, GFM2, MRRF, MTIF2, MTIF3, MTRF1L, TUFM.
- MRPS35 is functionally linked, without direction, to [same complex] AURKAIP1, CHCHD1, DAP3, ERAL1, KGD4, MRPS10, MRPS11, MRPS12, MRPS14, MRPS15, MRPS16, MRPS17, MRPS18A, MRPS18B, MRPS18C, MRPS2, MRPS21, MRPS22, MRPS23, MRPS24, MRPS25, MRPS26, MRPS27, MRPS28, MRPS30, MRPS31, MRPS33, MRPS34, MRPS5, MRPS6, MRPS7, MRPS9, PTCD3.